Pathway figure: Ion elemental-optimized layered double hydroxide nanoparticles promote chondrogenic differentiation and intervertebral disc regeneration of mesenchymal stem cells through focal adhesion signaling pathway
Paper: Ion elemental-optimized layered double hydroxide nanoparticles promote chondrogenic differentiation and intervertebral disc regeneration of mesenchymal stem cells through focal adhesion signaling pathway. Zhaojie Wang, et al. Bioact Mater. 2023 Apr;22:75-90. PMC9520222, AF1
Candidate Homo sapiens genes, from OCR of the figure and alias matching: LDHA, LDHB, LDHC, CDC42, ACTA1, ACTA2, ACTB, ACTC1, ACTG1, ACTG2, SOX9, COL6A1, AKT1, AKT2, AKT3, EPHB2, MAPK1, MAPK3, COL1A1, COL3A1

Caption: Figure
